role of brca1 brca2 and atr in cancer susceptibility
Signed pathway graph from BioCarta. Organism: Homo sapiens.

FANCD2/ubiquitin promotes (+) DNA replication termination (process); protein ubiquitination (process); regulation of DNA replication (process)
replication fork arrest activates or gives rise to (+) FA complex; ATR/ATRIP/ATM
FA complex promotes (+) protein ubiquitination (process)
FANCD2 promotes (+) protein ubiquitination (process)
ATR/ATRIP/ATM activates or gives rise to (+) CHEK2; CHEK1; BRCA1; Hus1/Rad1/Rad9/Rad17; NBN; BRCA2
ATR/ATRIP/ATM promotes (+) protein ubiquitination (process)
BRCA2/Rad51 is a complex of BRCA2, RAD51
BRCA2/Rad51 promotes (+) regulation of DNA replication (process)
NBS1/Rad50/Mre11 is a complex of MRE11A, RAD50, NBN
NBS1/Rad50/Mre11 promotes (+) regulation of DNA replication (process)
Hus1/Rad1/Rad9/Rad17 activates or gives rise to (+) ATR/ATRIP/ATM
BRCA1 promotes (+) protein ubiquitination (process); DNA replication termination (process)
CHEK1 activates or gives rise to (+) TP53
TP53 promotes (+) DNA replication termination (process)
CHEK2 promotes (+) DNA replication termination (process)

Genes (13): ATM, ATR, ATRIP, BRCA1, BRCA2, CHEK1, CHEK2, FANCD2, MRE11, NBN, RAD50, RAD51, TP53